Signalling family: Adhesion by GAP junction
Organism: Homo sapiens
Source: CellPhoneDB v5

Ligand -> receptor pairs (+ joins subunits):
- GJA1 -> GJA1 (gap-gap)
- GJA1 -> GJA5 (gap-gap)
- GJA5 -> GJA5 (gap-gap)
- GJC1 -> GJA1 (gap-gap)
- GJC1 -> GJA5 (gap-gap)
- GJC1 -> GJC1 (gap-gap)
- GJA3 -> GJA1 (gap-gap)
- GJA3 -> GJA5 (gap-gap)
- GJA3 -> GJC1 (gap-gap)
- GJA3 -> GJA3 (gap-gap)

Ligand-side genes: GJA1 (Gap junction alpha-1 protein); GJA3 (Gap junction alpha-3 protein); GJA5 (Gap junction alpha-5 protein); GJC1 (Gap junction gamma-1 protein)
Receptor genes: GJA1 (Gap junction alpha-1 protein); GJA3 (Gap junction alpha-3 protein); GJA5 (Gap junction alpha-5 protein); GJC1 (Gap junction gamma-1 protein)